Organism: Saccharomyces cerevisiae S288C
Source: Gene Ontology annotations (SGD)

Targets (1):
- PEX5 (P35056), Pex5p: target of ubiquitin protein ligase activity, direct assay, during or as part of protein import into peroxisome matrix, receptor recycling, protein polyubiquitination, PMID 35768507

Protein: PEX10
Regulator gene: S000002673, ubiquitin-protein ligase peroxin 10
